Organism: Homo sapiens

Regulation collected from pathway and interaction resources:
- IFNG (Interferon gamma) acts on [this gene product] [Macrophage; PMID 8051173]
- Signalling regulators without a cited paper, each activates [this gene product]: IFNA1, IFNA10, IFNA14, IFNA16, IFNA17, IFNA2, IFNA21, IFNA4, IFNA5, IFNA6, IFNA7, IFNA8, LTA [Wang]
- Signalling regulators without a cited paper, each inhibits [this gene product]: SNCA [Wang]
- Small molecules without a cited paper, each acts on [this gene product]: 11556711, 387447 [CancerDrugsDB]
- Binding partners, no direction known: CHD3 [HPRD, SPIKE; PMID 16169070]; EIF6 [HPRD, SPIKE; PMID 16169070]; EMG1 [HPRD, SPIKE; PMID 16169070, 17145710]; PFDN1 [HPRD, SPIKE; PMID 16169070]; PSMA1 [HINT, Macrophage, Wang; PMID 33961781, 35271311, 35858375, 15653075]; PSMA2 [HINT, Macrophage, Wang; PMID 33961781, 35271311, 35858375, 15653075]; PSMA3 [HINT, Macrophage, Wang; PMID 35858375, 15653075]; PSMA4 [HINT, Macrophage, Wang; PMID 35271311, 35858375, 15653075]; PSMA5 [HINT, Macrophage, Wang; PMID 33961781, 35271311, 35858375, 15653075]; PSMA6 [HINT, Macrophage, Wang; PMID 35271311, 35858375, 15653075]; PSMA7 [HINT, Macrophage, Wang; PMID 33961781, 35271311, 35858375, 15653075]; PSMB1 [HINT, Macrophage, Wang; PMID 33961781, 35271311, 15653075]; PSMB10 [Macrophage, Wang; PMID 15653075]; PSMB2 [HINT, Macrophage, Wang; PMID 33961781, 35271311, 35858375, 15653075]; PSMB3 [HINT, Macrophage, Wang; PMID 33961781, 35271311, 15653075]; PSMB4 [HINT, Macrophage, Wang; PMID 33961781, 35271311, 15653075]; PSMB5 [Macrophage, Wang; PMID 15653075]; PSMB6 [Macrophage, Wang; PMID 15653075]; PSMB7 [HINT, Macrophage, Wang; PMID 33961781, 35271311, 15653075]; PSMB8 [Macrophage, Wang; PMID 15653075]; PSMB9 [HINT, Macrophage, Wang; PMID 30833792, 33961781, 15653075]; [this gene product] [BioGRID, HINT, HPRD, Lit-BM-17; PMID 9385652, 9403698, 33531497, 35858375, 9325261, 16169070]; PSME2 [BioGRID, HINT, HPRD, HuRI, IntAct, Macrophage, SPIKE, Wang; PMID 8663520, 33531497, 33961781, 35271311, 35858375, 9325261, 9346951, 16189514, 32296183, 9403698]; SEM1 [HINT, Wang; PMID 24811749, 35271311]; SEM1 [HINT, Wang; PMID 24811749, 35271311]; TUBB4B [HPRD, SPIKE; PMID 16169070]; VCL [HPRD, SPIKE; PMID 16169070]; VIM [HPRD, SPIKE; PMID 16169070]

Intercellular roles and location: intracellular

Target: PSME1
Identifier: Q06323
Protein name: Proteasome activator complex subunit 1